SBML model, repository Nurtal/IDT_SjS_map: sjd_map_reduced (part 4 of 4)

Created by CaSQ 1.3.3

- IL10: level 1 if csa49 = 1 or csa51 = 1 or csa198 = 1; otherwise 0
   inputs: TLR7/ssRNA_complex (activates), CpG_DNA/TLR9_complex (activates), AP1_complex (activates)
   PMID 26332048
- dsRNA_simple_molecule: level 1 if sa214 = 1; otherwise 0
   inputs: dsRNA/polyIC_simple_molecule (activates)
- BAD: level 1 if sa1316 = 1 and sa780 = 0; otherwise 0
   inputs: AKT (inhibits), MAPK8,9,10_phosphorylated (activates)
   PMID 22457005
- CASP3: level 1 if (sa851 = 1 or sa1385 = 1 or sa1762 = 1) and sa1691 = 0 and sa897 = 0; otherwise 0
   inputs: BAD (activates), CASP8 (activates), XIAP_Cell_active (inhibits), SHISA5 (activates), BIRC2_Cell (inhibits)
- TLR4_rna: level 1 if sa858 = 0; otherwise 0
   inputs: MIR145_antisense_rna (inhibits)
   PMID 34149728
- MAP3K14: level 1 if csa122 = 1; otherwise 0
   inputs: TRAF2/TRAF3_complex (activates)
   PMID 23684423, PMID 23684423
- BIRC2_Cell: level 1 if sa1566 = 1; otherwise 0
   inputs: BIRC2_rna (activates)
- FCGR1A: level 1 if sa542 = 1; otherwise 0
   inputs: FCGR1A_rna (activates)
- Phagocytosis_phenotype: level 1 if csa158 = 1 or csa159 = 1 or csa140 = 1; otherwise 0
   inputs: Ag/IgG/FCGR1A_complex (activates), Ag/IgG/FCGR2A_complex (activates), Ag/IgG/FCGR3A_complex (activates)
- IKBIP: level 1 if sa1085 = 1; otherwise 0
   inputs: IKBIP_rna (activates)
   https://reactome.org/content/detail/R-HSA-9758274
- IKBIP_rna: level 1 if sa1210 = 1; otherwise 0
   inputs: TP53_phosphorylated (activates)
   https://reactome.org/content/detail/R-HSA-9758274
- CDKN1A_rna: level 1 if sa1210 = 1; otherwise 0
   inputs: TP53_phosphorylated (activates)
   https://reactome.org/content/detail/R-HSA-69895 https://reactome.org/content/detail/R-HSA-69560
- IL21: level 1 if sa1771 = 1; otherwise 0
   inputs: STAT3 homodimer_phosphorylated_nucleus (activates)
- IL6: level 1 if csa74 = 1 or csa171 = 1 or csa37 = 1; otherwise 0
   inputs: LPS/CD14/TL4/LY96_complex (activates), ICOSLG/ICOS_complex (activates), RELA/NFKB1_complex (activates)
   PMID 30671484, PMID 32963045
- PTPN6: level 1 if csa183 = 1 or sa1476 = 1 or csa202 = 1; otherwise 0
   inputs: PDL1/PD1_complex (activates), CD72 (activates), CD80-86/CTLA4_complex (activates)
- ICAM1_rna: level 1 if csa74 = 1 or csa45 = 1 or sa417 = 1 or csa37 = 1; otherwise 0
   inputs: LPS/CD14/TL4/LY96_complex (activates), NFKB2/RELB_complex (activates), STAT1 homodimer_phosphorylated (activates), RELA/NFKB1_complex (activates)
   PMID 30671484
   https://reactome.org/content/detail/R-HSA-877300
- CD40_rna: level 1 if csa84 = 1 or csa82 = 1 or csa74 = 1 or sa223 = 1; otherwise 0
   inputs: TLR1/TLR2/CD14_complex (activates), TLR2/TLR6/CD36_complex (activates), LPS/CD14/TL4/LY96_complex (activates), IRF3 (activates)
   PMID 30671484
- Chemotaxis/Infiltration_phenotype: level 1 if sa1189 = 1 or sa1202 = 1 or sa1201 = 1 or sa1231 = 1 or sa1145 = 1 or sa1461 = 1 or sa1462 = 1 or sa1463 = 1 or csa96 = 1 or csa97 = 1 or sa1448 = 1 or sa1605 = 1 or sa1606 = 1 or sa1607 = 1 or sa1598 = 1 or sa1600 = 1 or sa831 = 1 or sa1511 = 1 or sa1601 = 1 or sa1763 = 1 or sa1764 = 1 or sa1604 = 1; otherwise 0
   inputs: IL17A (activates), CCL5_Secreted_molecules (activates), CCL2_Secreted_molecules (activates), NFATC1,2,3 (activates), IL21 (activates), CXCL9_Secreted_molecules (activates), CXCL10_Secreted_molecules (activates), CXCL11_Secreted_molecules (activates), C5a/C5AR1_complex (activates), C3a/CA3R1_complex (activates), MUC1 (activates), CCL13 (activates), CCL19_Secreted_molecules (activates), CCL21_Secreted_molecules (activates), CXCL1_Secreted_molecules (activates), CXCL3 (activates), CXCL8 (activates), IL5 (activates), VCAM1 (activates), CCL3 (activates), CCL4 (activates), CXCL12_Secreted_molecules (activates)
- IL17A: level 1 if sa1771 = 1 or csa37 = 1; otherwise 0
   inputs: STAT3 homodimer_phosphorylated_nucleus (activates), RELA/NFKB1_complex (activates)
   PMID 30671484, PMID 22417709
- IL23A: level 1 if csa84 = 1 or csa37 = 1 or sa223 = 1; otherwise 0
   inputs: TLR1/TLR2/CD14_complex (activates), RELA/NFKB1_complex (activates), IRF3 (activates)
   PMID 30671484
- IL12: level 1 if csa74 = 1 or csa37 = 1; otherwise 0
   inputs: LPS/CD14/TL4/LY96_complex (activates), RELA/NFKB1_complex (activates)
   PMID 30671484
- CCL2_Secreted_molecules: level 1 if csa74 = 1 or csa49 = 1 or csa51 = 1; otherwise 0
   inputs: LPS/CD14/TL4/LY96_complex (activates), TLR7/ssRNA_complex (activates), CpG_DNA/TLR9_complex (activates)
   PMID 30671484, PMID 26332048
- CCL5_Secreted_molecules: level 1 if csa74 = 1 or sa1473 = 1; otherwise 0
   inputs: LPS/CD14/TL4/LY96_complex (activates), IRF5_nucleus (activates)
   PMID 30671484
- TNFSF13B_Secreted_molecules: level 1 if csa52 = 1 or csa74 = 1 or csa51 = 1 or csa45 = 1; otherwise 0
   inputs: TLR3/dsRNA/PolyIC_complex (activates), LPS/CD14/TL4/LY96_complex (activates), CpG_DNA/TLR9_complex (activates), NFKB2/RELB_complex (activates)
   PMID 30671484, PMID 23684423
- TP53_phosphorylated: level 1 if sa601 = 1 and sa1617 = 0; otherwise 0
   inputs: MDM2_Cell_active (inhibits), EIF2AK2 homodimer (activates)
   https://reactome.org/content/detail/R-HSA-9833482
- HNRNPA2B1_rna: level 1 if sa612 = 1; otherwise 0
   inputs: STAT4 homodimer_phosphorylated (activates)
   https://reactome.org/content/detail/R-HSA-447115
- RPLP0_rna: level 1 if sa612 = 1; otherwise 0
   inputs: STAT4 homodimer_phosphorylated (activates)
   https://reactome.org/content/detail/R-HSA-447115
- ARF1_rna: level 1 if sa612 = 1; otherwise 0
   inputs: STAT4 homodimer_phosphorylated (activates)
   https://reactome.org/content/detail/R-HSA-447115
- PSME2_rna: level 1 if sa612 = 1; otherwise 0
   inputs: STAT4 homodimer_phosphorylated (activates)
   https://reactome.org/content/detail/R-HSA-447115
- LMNB1_rna: level 1 if sa612 = 1; otherwise 0
   inputs: STAT4 homodimer_phosphorylated (activates)
   https://reactome.org/content/detail/R-HSA-447115
- HNRNPA2B1: level 1 if sa1218 = 1; otherwise 0
   inputs: HNRNPA2B1_rna (activates)
   https://reactome.org/content/detail/R-HSA-447115
- RPLP0: level 1 if sa1219 = 1; otherwise 0
   inputs: RPLP0_rna (activates)
   https://reactome.org/content/detail/R-HSA-447115
- ARF1: level 1 if sa1220 = 1; otherwise 0
   inputs: ARF1_rna (activates)
   https://reactome.org/content/detail/R-HSA-447115
- PSME2: level 1 if sa1221 = 1; otherwise 0
   inputs: PSME2_rna (activates)
   https://reactome.org/content/detail/R-HSA-447115
- LMNB1: level 1 if sa1222 = 1; otherwise 0
   inputs: LMNB1_rna (activates)
   https://reactome.org/content/detail/R-HSA-447115
- NFATC1,2,3: level 1 if sa367 = 1 and sa1316 = 0; otherwise 0
   inputs: RCAN (activates), MAPK8,9,10_phosphorylated (inhibits)
   https://reactome.org/content/detail/R-HSA-983705 https://reactome.org/content/detail/R-HSA-2871809
- PLCG: level 1 if sa342 = 1 or sa1296 = 1; otherwise 0
   inputs: BTK_phosphorylated (activates), LAT_phosphorylated (activates)
   https://reactome.org/content/detail/R-HSA-983705 https://reactome.org/content/detail/R-HSA-983695 https://reactome.org/content/detail/R-HSA-2029485
- PRKC: level 1 if sa347 = 1; otherwise 0
   inputs: DAG_simple_molecule (activates)
   https://reactome.org/content/detail/R-HSA-2029485
- JUN_phosphorylated: level 1 if sa1316 = 1 or sa1530 = 1 or sa1279 = 1; otherwise 0
   inputs: MAPK8,9,10_phosphorylated (activates), MAPK11,12,13,14_phosphorylated (activates), MAPK3_phosphorylated (activates)
   https://reactome.org/content/detail/R-HSA-2871796
- FOS_phosphorylated: level 1 if sa1316 = 1 or sa1279 = 1 or sa1530 = 1; otherwise 0
   inputs: MAPK8,9,10_phosphorylated (activates), MAPK3_phosphorylated (activates), MAPK11,12,13,14_phosphorylated (activates)
   https://reactome.org/content/detail/R-HSA-2871796
- SOCS3_rna: level 1 if csa6 = 1; otherwise 0
   inputs: STAT1/STAT2/IRF9_complex_nucleus (activates)
- SOCS3: level 1 if sa1256 = 1; otherwise 0
   inputs: SOCS3_rna (activates)
- SOCS2: level 1 if sa483 = 1; otherwise 0
   inputs: SOCS1_rna (activates)
- IFNG: level 1 if sa612 = 1 or csa100 = 1 or csa198 = 1; otherwise 0
   inputs: STAT4 homodimer_phosphorylated (activates), CX3CL1/CX3CR1_complex (activates), AP1_complex (activates)
   PMID 32242817
   https://reactome.org/content/detail/R-HSA-447115
- TNF_Secreted_molecules: level 1 if (csa171 = 1 or csa198 = 1 or csa37 = 1) and sa1708 = 0; otherwise 0
   inputs: ICOSLG/ICOS_complex (activates), AP1_complex (activates), RELA/NFKB1_complex (activates), MIR181D_antisense_rna (inhibits)
   PMID 32963045, PMID 32242817, PMID 35432384
- SRC_phosphorylated: level 1 if sa1542 = 1; otherwise 0
   inputs: GNAI (activates)
- MAP2K1_phosphorylated: level 1 if sa1305 = 1; otherwise 0
   inputs: RAF (activates)
- MAPK3_phosphorylated: level 1 if (sa1271 = 1 or csa180 = 1) and sa1612 = 0 and sa1613 = 0; otherwise 0
   inputs: MAP2K1_phosphorylated (activates), MHC1/B2M/LILR_complex (activates), DUSP5 (inhibits), DUSP6 (inhibits)
   PMID 37462532
- Cell_Proliferation/Survival_phenotype: level 1 if sa1231 = 1 or csa109 = 1 or sa1512 = 1 or csa37 = 1 or sa1509 = 1; otherwise 0
   inputs: NFATC1,2,3 (activates), MTORC1_complex (activates), CSF2 (activates), RELA/NFKB1_complex (activates), IL2 (activates)
- LAT_phosphorylated: level 1 if csa177 = 1 or csa162 = 1; otherwise 0
   inputs: LCK/ZAP70_complex (activates), Allergen/IgE/FCERI_complex (activates)
- SHC1: level 1 if sa1269 = 1 or csa169 = 1; otherwise 0
   inputs: SRC_phosphorylated (activates), IL21/IL21R_complex (activates)
   PMID 34224936
- GRB2: level 1 if sa1301 = 1 or sa1318 = 1 or sa1296 = 1 or csa203 = 1; otherwise 0
   inputs: SHC1 (activates), BLNK_phosphorylated (activates), LAT_phosphorylated (activates), FLT3LG/FLT3_complex (activates)
- SOS2: level 1 if sa1302 = 1; otherwise 0
   inputs: GRB2 (activates)
- RRAS: level 1 if sa1303 = 1; otherwise 0
   inputs: SOS2 (activates)
- RAF: level 1 if sa1304 = 1; otherwise 0
   inputs: RRAS (activates)
- MAPK8,9,10_phosphorylated: level 1 if csa180 = 1 or sa1521 = 1 or sa1522 = 1 or csa51 = 1; otherwise 0
   inputs: MHC1/B2M/LILR_complex (activates), MAP2K7_phosphorylated (activates), MAP2K4_phosphorylated (activates), CpG_DNA/TLR9_complex (activates)
   PMID 37462532, PMID 30610847
- BLNK_phosphorylated: level 1 if sa334 = 1; otherwise 0
   inputs: SYK_phosphorylated (activates)
   https://reactome.org/content/detail/R-HSA-983705 https://reactome.org/content/detail/R-HSA-983695
- PTK2: level 1 if csa125 = 1; otherwise 0
   inputs: VCAM/ITGA4/ITGB1_complex (activates)
- FAS: level 1 if sa1688 = 1; otherwise 0
   inputs: FAS_rna (activates)
- DAXX: level 1 if csa181 = 1 or csa185 = 1; otherwise 0
   inputs: FASL/FASR_complex (activates), TGF/TGFBR1_complex (activates)
- MAP3K5_phosphorylated: level 1 if sa1336 = 1; otherwise 0
   inputs: DAXX (activates)
- TRADD: level 1 if csa184 = 1 or csa115 = 1; otherwise 0
   inputs: TNF/TNFR1_complex (activates), TNFSF15/TNFRSF25_complex (activates)
- SNAI1_rna: level 1 if csa189 = 1; otherwise 0
   inputs: SMAD2/SMAD3/SMAD4_complex (activates)
   PMID 30598637, PMID 32939030
- VIM: level 1 if sa1378 = 1; otherwise 0
   inputs: SNAI1 (activates)
   PMID 30598637
- Fibrosis_phenotype: level 1 if sa1376 = 1; otherwise 0
   inputs: VIM (activates)
- SNAI1: level 1 if sa1371 = 1; otherwise 0
   inputs: SNAI1_rna (activates)
   PMID 30598637
- CASP7: level 1 if sa1385 = 1 and sa1691 = 0 and sa897 = 0; otherwise 0
   inputs: CASP8 (activates), XIAP_Cell_active (inhibits), BIRC2_Cell (inhibits)
   PMID 36362017
- CASP8: level 1 if sa668 = 1 and sa1609 = 0; otherwise 0
   inputs: FADD_phosphorylated (activates), CFLAR (inhibits)
   PMID 36362017
- IL1R1: level 1 if sa825 = 1; otherwise 0
   inputs: IL1R1_rna (activates)
   PMID 26332048
- LAMP3_rna: level 1 if csa6 = 1; otherwise 0
   inputs: STAT1/STAT2/IRF9_complex_nucleus (activates)
- LAMP3: level 1 if sa1446 = 1; otherwise 0
   inputs: LAMP3_rna (activates)
- MUC1: level 1 if sa858 = 0; otherwise 0
   inputs: MIR145_antisense_rna (inhibits)
   PMID 34149728
- CD80,86_rna: level 1 if sa223 = 1; otherwise 0
   inputs: IRF3 (activates)
- IRF3: level 1 if csa56 = 1; otherwise 0
   inputs: IKBKE/TBK1_complex (activates)
   https://reactome.org/content/detail/R-HSA-168164 https://reactome.org/content/detail/R-HSA-937061 https://reactome.org/content/detail/R-HSA-975155
- CXCL9_Secreted_molecules: level 1 if csa6 = 1; otherwise 0
   inputs: STAT1/STAT2/IRF9_complex_nucleus (activates)
- CXCL10_Secreted_molecules: level 1 if csa6 = 1 or sa417 = 1; otherwise 0
   inputs: STAT1/STAT2/IRF9_complex_nucleus (activates), STAT1 homodimer_phosphorylated (activates)
- CXCL11_Secreted_molecules: level 1 if csa6 = 1; otherwise 0
   inputs: STAT1/STAT2/IRF9_complex_nucleus (activates)
- IRF5_nucleus: level 1 if sa497 = 1 and sa131 = 1; otherwise 0
   inputs: IRF5_Cell (activates), TRAF6 (activates)
- IRF1_nucleus: level 1 if sa496 = 1; otherwise 0
   inputs: IRF1_Cell (activates)
- PPP2R1A: level 1 if csa202 = 1; otherwise 0
   inputs: CD80-86/CTLA4_complex (activates)
- IL2: level 1 if csa198 = 1; otherwise 0
   inputs: AP1_complex (activates)
- IL4: level 1 if csa198 = 1; otherwise 0
   inputs: AP1_complex (activates)
- IL5: level 1 if csa198 = 1; otherwise 0
   inputs: AP1_complex (activates)
- CSF2: level 1 if csa198 = 1; otherwise 0
   inputs: AP1_complex (activates)
- RAC1: level 1 if csa162 = 1; otherwise 0
   inputs: Allergen/IgE/FCERI_complex (activates)
- MAP2K7_phosphorylated: level 1 if sa1524 = 1 or sa248 = 1; otherwise 0
   inputs: MAP3K1_phosphorylated (activates), MAP3K7_phosphorylated (activates)
- MAP2K4_phosphorylated: level 1 if csa162 = 1 or sa1524 = 1 or sa248 = 1; otherwise 0
   inputs: Allergen/IgE/FCERI_complex (activates), MAP3K1_phosphorylated (activates), MAP3K7_phosphorylated (activates)
- MAP3K1_phosphorylated: level 1 if sa1517 = 1; otherwise 0
   inputs: RAC1 (activates)
- MAPK11,12,13,14_phosphorylated: level 1 if sa610 = 1 or sa660 = 1 or csa51 = 1; otherwise 0
   inputs: MAP2K6_phosphorylated (activates), MAP2K3_phosphorylated (activates), CpG_DNA/TLR9_complex (activates)
   PMID 30610847
- RIPK1_Cell: level 1 if sa1684 = 1; otherwise 0
   inputs: RIPK1_rna (activates)
- GNAI: level 1 if csa100 = 1 or csa88 = 1 or csa90 = 1 or csa89 = 1 or csa92 = 1 or csa99 = 1 or csa111 = 1 or csa93 = 1 or csa95 = 1 or csa168 = 1 or csa172 = 1 or csa170 = 1 or csa178 = 1 or csa97 = 1 or csa96 = 1 or csa91 = 1 or csa101 = 1 or csa98 = 1 or csa94 = 1; otherwise 0
   inputs: CX3CL1/CX3CR1_complex (activates), CXCL6/CXCR1_complex (activates), CXCL6/CXCR2_complex (activates), CXCL5/CXCR2_complex (activates), CXCL9-10-11/CXCR3_complex (activates), CXCL12/CXCR4_complex (activates), CXCL13/CXCR5_complex (activates), CXCL16/CXCR6_complex (activates), CCL16/CCR1_complex (activates), CCL2/CCR2_complex (activates), CCL11/CCR3_complex (activates), CCL5/CCR5_complex (activates), CCL25/CCR9_complex (activates), C3a/CA3R1_complex (activates), C5a/C5AR1_complex (activates), LXA4-CCL23/FPR2_complex (activates), CCL19/CCRL2_complex (activates), CCL19-21/CCR7_complex (activates), CCL20/CCR6_complex (activates)
   https://reactome.org/content/detail/R-HSA-380108
- BIRC2_rna: level 1 if csa37 = 1; otherwise 0
   inputs: RELA/NFKB1_complex (activates)
- CFLAR_rna: level 1 if csa37 = 1; otherwise 0
   inputs: RELA/NFKB1_complex (activates)
- XIAP_rna: level 1 if csa37 = 1; otherwise 0
   inputs: RELA/NFKB1_complex (activates)
- BCL2L1_rna: level 1 if csa37 = 1 or sa1771 = 1; otherwise 0
   inputs: RELA/NFKB1_complex (activates), STAT3 homodimer_phosphorylated_nucleus (activates)
- BCL2_rna: level 1 if (csa37 = 1 or csa109 = 1 or sa1771 = 1) and sa851 = 0; otherwise 0
   inputs: RELA/NFKB1_complex (activates), BAD (inhibits), MTORC1_complex (activates), STAT3 homodimer_phosphorylated_nucleus (activates)
- BCL2A1_rna: level 1 if csa37 = 1; otherwise 0
   inputs: RELA/NFKB1_complex (activates)
- GADD45B_rna: level 1 if csa37 = 1 or sa1210 = 1; otherwise 0
   inputs: RELA/NFKB1_complex (activates), TP53_phosphorylated (activates)
- NFKBIA_rna: level 1 if csa37 = 1; otherwise 0
   inputs: RELA/NFKB1_complex (activates)
- TNFRSF10A,B: level 1 if sa1619 = 1; otherwise 0
   inputs: TNFRSF10A_rna (activates)
- CXCL1_Secreted_molecules: level 1 if csa37 = 1; otherwise 0
   inputs: RELA/NFKB1_complex (activates)
- CXCL2: level 1 if csa37 = 1; otherwise 0
   inputs: RELA/NFKB1_complex (activates)
- CXCL3: level 1 if csa37 = 1; otherwise 0
   inputs: RELA/NFKB1_complex (activates)
- VCAM1: level 1 if csa37 = 1 or sa417 = 1; otherwise 0
   inputs: RELA/NFKB1_complex (activates), STAT1 homodimer_phosphorylated (activates)
   https://reactome.org/content/detail/R-HSA-877300
- PTGS2: level 1 if csa37 = 1; otherwise 0
   inputs: RELA/NFKB1_complex (activates)
- IL1B: level 1 if csa37 = 1; otherwise 0
   inputs: RELA/NFKB1_complex (activates)
- CXCL12_Secreted_molecules: level 1 if csa45 = 1; otherwise 0
   inputs: NFKB2/RELB_complex (activates)
- CCL13: level 1 if csa45 = 1; otherwise 0
   inputs: NFKB2/RELB_complex (activates)
- CCL19_Secreted_molecules: level 1 if csa45 = 1; otherwise 0
   inputs: NFKB2/RELB_complex (activates)
- CCL21_Secreted_molecules: level 1 if csa45 = 1; otherwise 0
   inputs: NFKB2/RELB_complex (activates)
- MT2A: level 1 if sa544 = 1; otherwise 0
   inputs: MT2A_rna (activates)
   https://reactome.org/content/detail/R-HSA-877300
- FCGR1BP: level 1 if sa543 = 1; otherwise 0
   inputs: FCGR1BP_rna (activates)
   https://reactome.org/content/detail/R-HSA-877300
- NCAM1: level 1 if sa539 = 1; otherwise 0
   inputs: NCAM1_rna (activates)
   https://reactome.org/content/detail/R-HSA-877300
- PML: level 1 if sa540 = 1; otherwise 0
   inputs: PML_rna (activates)
   https://reactome.org/content/detail/R-HSA-877300
- BIRC2_Cell_1: level 1 if sa897 = 1 and csa175 = 1; otherwise 0
   inputs: BIRC2_Cell (activates), RIPK1/TRAF2/TRAF5_complex (activates)
- CFLAR: level 1 if sa1567 = 1; otherwise 0
   inputs: CFLAR_rna (activates)
- MAX_phosphorylated: level 1 if sa1530 = 1; otherwise 0
   inputs: MAPK11,12,13,14_phosphorylated (activates)
- XIAP_Cell: level 1 if sa1568 = 1; otherwise 0
   inputs: XIAP_rna (activates)
- MDM2_Cell: level 1 if sa1766 = 1; otherwise 0
   inputs: MDM2_rna (activates)
- MDM2_Cell_active: level 1 if sa1615 = 1 and sa780 = 1 and sa1616 = 0; otherwise 0
   inputs: MDM2_Cell (activates), GORAB (inhibits), AKT (activates)
- TNFRSF10A_rna: level 1 if sa1210 = 1; otherwise 0
   inputs: TP53_phosphorylated (activates)
- SESN1_rna: level 1 if sa1210 = 1; otherwise 0
   inputs: TP53_phosphorylated (activates)
- RRM2_rna: level 1 if sa1210 = 1; otherwise 0
   inputs: TP53_phosphorylated (activates)
- CD82_rna: level 1 if sa1210 = 1; otherwise 0
   inputs: TP53_phosphorylated (activates)
- SHISA5_rna: level 1 if sa1210 = 1; otherwise 0
   inputs: TP53_phosphorylated (activates)
- BST2: level 1 if sa440 = 1; otherwise 0
   inputs: BST2_rna (activates)
- XAF1: level 1 if sa438 = 1; otherwise 0
   inputs: XAF1_rna (activates)
- GBP2: level 1 if sa437 = 1; otherwise 0
   inputs: GBP2_rna (activates)
- MX2: level 1 if sa433 = 1; otherwise 0
   inputs: MX2_rna (activates)
- MX1: level 1 if sa432 = 1; otherwise 0
   inputs: MX1_rna (activates)
- GBP1: level 1 if sa549 = 1; otherwise 0
   inputs: GBP1_rna (activates)
- GBP3: level 1 if sa548 = 1; otherwise 0
   inputs: GBP3_rna (activates)
- GBP4: level 1 if sa545 = 1; otherwise 0
   inputs: GBP4_rna (activates)
- GBP6: level 1 if sa547 = 1; otherwise 0
   inputs: GBP6_rna (activates)
- GBP5: level 1 if sa546 = 1; otherwise 0
   inputs: GBP5_rna (activates)
- CISH: level 1 if sa482 = 1; otherwise 0
   inputs: CISH_rna (activates)
- RIPK1_rna: level 1 if csa6 = 1; otherwise 0
   inputs: STAT1/STAT2/IRF9_complex_nucleus (activates)
- RIPK1_Cell_active: level 1 if (csa200 = 1 or sa601 = 1 or sa241 = 1) and sa665 = 1; otherwise 0
   inputs: RIPK1_Cell (activates), TRAIL/TRAILR_complex (activates), EIF2AK2 homodimer (activates), TICAM1 (activates)
   https://reactome.org/content/detail/R-HSA-168898 https://reactome.org/content/detail/R-HSA-937061
- RIPK3: level 1 if sa102 = 0 and sa1685 = 0; otherwise 0
   inputs: TNFAIP3 (inhibits), RIPK1_Cell_active (inhibits)
   https://reactome.org/content/detail/R-HSA-168898 https://reactome.org/content/detail/R-HSA-937061
- FAS_rna: level 1 if sa1210 = 1; otherwise 0
   inputs: TP53_phosphorylated (activates)
- MARCHF8: level 1 if sa1644 = 1; otherwise 0
   inputs: BST2 (activates)
   PMID 28965816
- XIAP_Cell_active: level 1 if sa1614 = 1 and sa1645 = 0; otherwise 0
   inputs: XIAP_Cell (activates), XAF1 (inhibits)
   PMID 11175744
- ETS1_rna: level 1 if sa1698 = 1; otherwise 0
   inputs: SP100 (activates)
   PMID 11909962, PMID 36008454
- ETS1: level 1 if sa1693 = 1; otherwise 0
   inputs: ETS1_rna (activates)
   PMID 36008454
- SP100: level 1 if sa541 = 1; otherwise 0
   inputs: SP100_rna (activates)
   https://reactome.org/content/detail/R-HSA-877300
- MMP9: level 1 if sa1697 = 1; otherwise 0
   inputs: ETS1 (activates)
   PMID 36008454
- Matrix_degradation_phenotype: level 1 if sa1699 = 1; otherwise 0
   inputs: MMP9 (activates)
- Angiogenesis_phenotype: level 1 if (sa1462 = 1 or sa1598 = 1 or sa1201 = 1 or sa1202 = 1 or sa1599 = 1) and sa1626 = 0; otherwise 0
   inputs: CD82_rna (inhibits), CXCL10_Secreted_molecules (activates), CXCL1_Secreted_molecules (activates), CCL2_Secreted_molecules (activates), CCL5_Secreted_molecules (activates), CXCL2 (activates)
- GLUT1: level 1 if sa1710 = 1; otherwise 0
   inputs: GLUT1_rna (activates)
- CD80,86: level 1 if sa1452 = 1; otherwise 0
   inputs: CD80,86_rna (activates)
- HLA-C: level 1 if sa445 = 1; otherwise 0
   inputs: HLA-C_rna (activates)
- HLA-B: level 1 if sa444 = 1; otherwise 0
   inputs: HLA-B_rna (activates)
- HLA-A: level 1 if sa443 = 1; otherwise 0
   inputs: HLA-A_rna (activates)
- HLA-G: level 1 if sa446 = 1; otherwise 0
   inputs: HLA-G_rna (activates)
- HLA-H: level 1 if sa447 = 1; otherwise 0
   inputs: HLA-H_rna (activates)
- HLA-DRA: level 1 if sa511 = 1; otherwise 0
   inputs: HLA-DRA_rna (activates)
- HLA-DRB4: level 1 if sa510 = 1; otherwise 0
   inputs: HLA-DRB4_rna (activates)
- HLA-DQA1: level 1 if sa512 = 1; otherwise 0
   inputs: HLA-DQA1_rna (activates)
- HLA-DQA2: level 1 if sa513 = 1; otherwise 0
   inputs: HLA-DQA2_rna (activates)
- IFI27_rna: level 1 if csa6 = 1; otherwise 0
   inputs: STAT1/STAT2/IRF9_complex_nucleus (activates)
- IFI27: level 1 if sa1736 = 1; otherwise 0
   inputs: IFI27_rna (activates)
- NFKBIA: level 1 if sa1582 = 1; otherwise 0
   inputs: NFKBIA_rna (activates)
- SHISA5: level 1 if sa1627 = 1; otherwise 0
   inputs: SHISA5_rna (activates)
- CCL3: level 1 if sa1473 = 1; otherwise 0
   inputs: IRF5_nucleus (activates)
- CCL4: level 1 if sa1473 = 1 or csa37 = 1; otherwise 0
   inputs: IRF5_nucleus (activates), RELA/NFKB1_complex (activates)
- MDM2_rna: level 1 if sa1210 = 1; otherwise 0
   inputs: TP53_phosphorylated (activates)
- STAT3_phosphorylated: level 1 if sa54 = 1; otherwise 0
   inputs: JAK2_phosphorylated (activates)
- STAT3 homodimer_phosphorylated_Cell: level 1 if sa1768 = 1; otherwise 0
   inputs: STAT3_phosphorylated (activates)
- STAT3 homodimer_phosphorylated_nucleus: level 1 if sa1769 = 1; otherwise 0
   inputs: STAT3 homodimer_phosphorylated_Cell (activates)